Pathway figure: Schematic outline of the experimental approach used in this study (A)
Paper: Applying Acylated Fucose Analogues to Metabolic Glycoengineering. Julia Rosenlöcher, et al. Bioengineering (Basel). 2015 Dec;2(4):213-234. PMC5597091, F1

Caption: Schematic outline of the experimental approach used in this study (A). Biosynthesis of L-fucose (red triangle) occurs mainly via de novo synthesis and, to a minor extent, through the salvage pathway that is exploited here in the course of metabolic glycoengineering; Acyl moieties (shown in B) are introduced to fucose to facilitate cellular uptake across the plasma membrane and are thought to be cleaved intracellularly by cytosolic esterases. Emanating from GDP-mannose (green circle), the de novo pathway can be blocked by enzymatic conversion of the intermediate GDP-4-keto-6-deoxymannose into a dead-end product (GDP-rhamnose, green triangle) by GDP-6-deoxy-D-lyxo-4-hexulose reductase (RMD) as previously shown in []. Other monosaccharide symbols are explained in .
